Protein lipoylation via endogenous pathway in Cereibacter sphaeroides (strain ATCC 17029 / ATH 2.4.9) (Rhodobacter sphaeroides)

Class: Protein modification

Sub-pathway: protein N(6)-(lipoyl)lysine from octanoyl-[acyl-carrier-protein]
Step 1 of 2: Octanoyltransferase, gene lipB (Rsph17029_0528), UniProt A3PH28, EC 2.3.1.181
  octanoyl-[ACP] + L-lysyl-[protein] = N(6)-octanoyl-L-lysyl-[protein] + holo-[ACP] + H(+) [RHEA:17665]
  Location: Cytoplasm
  Function: Catalyzes the transfer of endogenously produced octanoic acid from octanoyl-acyl-carrier-protein onto the lipoyl domains of lipoate-dependent enzymes. Lipoyl-ACP can also act as a substrate although octanoyl-ACP is likely to be the physiological substrate.
  Evidence for the pathway: by sequence model
Step 2 of 2: Lipoyl synthase, gene lipA (Rsph17029_1425), UniProt A3PJL9, EC 2.8.1.8
  [[Fe-S] cluster scaffold protein carrying a second [4Fe-4S](2+) cluster] + N(6)-octanoyl-L-lysyl-[protein] + 2 oxidized [2Fe-2S]-[ferredoxin] + 2 S-adenosyl-L-methionine + 4 H(+) = [[Fe-S] cluster scaffold protein] + N(6)-[(R)-dihydrolipoyl]-L-lysyl-[protein] + 4 Fe(3+) + 2 hydrogen sulfide + 2 5'-deoxyadenosine + 2 L-methionine + 2 reduced [2Fe-2S]-[ferredoxin] [RHEA:16585]
  Cofactors: [4Fe-4S] cluster
  Location: Cytoplasm
  Function: Catalyzes the radical-mediated insertion of two sulfur atoms into the C-6 and C-8 positions of the octanoyl moiety bound to the lipoyl domains of lipoate-dependent enzymes, thereby converting the octanoylated domains into lipoylated derivatives.
  Evidence for the pathway: by sequence model
